10-Formyldihydrofolate (cpd02046) in ModelSEED biochemistry

formula C20H19N7O7, charge -2, mass 469.0; SMILES Nc1nc2c(c(=O)[nH]1)N=C(CN(C=O)c1ccc(C(=O)N[C@@H](CCC(=O)[O-])C(=O)[O-])cc1)CN2; InChIKey UXFQDXABPXWSTK-ZDUSSCGKSA-L

Synonyms: 10-formyldihydrofolate dianion; N10-formyl-7,8-dihydrofolate; N10-formyldihydrofolate; H2-folate; N-(4-{N-[(2-amino-4-oxo-3,4,7,8-tetrahydropteridin-6-yl)methyl]formamido}benzoyl)-L-glutamate

KEGG C03204; MetaCyc CPD-14932, CPD-212; ChEBI 57452

Formed in:
- ATP + Formate + Dihydrofolate <=> ADP + Phosphate + 10-Formyldihydrofolate (rxn01604, EC 6.3.4.17)
Consumed in:
- 10-Formyldihydrofolate + AICAR <=> Dihydrofolate + FAICAR (rxn54619)
- 10-Formyldihydrofolate + 5-amino-1-(5-phospho-D-ribosyl)imidazole-4-thiocarboxamide <=> H2O + H+ + Dihydrofolate + 6-Thioinosine 5'-monophosphate (rxn55307)